# BDNF
Organism: Homo sapiens
Protein name: Neurotrophic factor BDNF precursor form

Ligands in cell-cell communication lists:
NTRK2 (BDNF/NT-3 growth factors receptor): listed by HPMR (via LIANA); most lists have ligand and receptor the other way round